# ligands
Organism: Homo sapiens
Source: GO Intercell, mainclass

Members (520):
1. A0A2R8Y747, ADA2, ADCYAP1, ADIPOQ, ADM, ADM2, AGRP, AGT, AIMP1, ALKAL1, ALKAL2, AMBN, AMELX, AMH, ANG, ANGPT1, ANGPT2, ANGPTL3, ANGPTL8, APELA, APLN, APOA1, APOA2, APOB, APOE, APP, AREG, ARTN, ASIP, AVP, BAG6, BDNF, BGLAP, BMP1, BMP10, BMP15, BMP2, BMP3, BMP4, BMP5, BMP6, BMP7, BMP8A, BMP8B, BTC, C17orf99, C1QTNF12, C1QTNF4, C1QTNF9, C3
2. C5, CALCA, CALCB, CARTPT, CCK, CCL1, CCL11, CCL13, CCL14, CCL15, CCL16, CCL17, CCL18, CCL19, CCL2, CCL20, CCL21, CCL22, CCL23, CCL24, CCL25, CCL26, CCL27, CCL28, CCL3, CCL3L1, CCL4, CCL4L1, CCL5, CCL7, CCL8, CCN3, CCN6, CD274, CD40LG, CD48, CD70, CD80, CD86, CDNF, CER1, CGA, CGB1, CGB2, CGB7, CGB8, CHGB, CHLSN, CKLF, CLCF1
3. CLEC11A, CLU, CMTM1, CMTM2, CMTM3, CMTM5, CMTM7, CMTM8, CNTF, COLEC10, COPA, CORT, CRH, CRIPTO, CRIPTO3, CRLF1, CSF1, CSF2, CSF3, CSH1, CSH2, CSHL1, CSPG5, CTF1, CTSG, CX3CL1, CXCL1, CXCL10, CXCL11, CXCL12, CXCL13, CXCL14, CXCL16, CXCL2, CXCL3, CXCL5, CXCL6, CXCL8, CXCL9, DAND5, DEFB103B, DEFB104A, DEFB109B, DEFB110, DEFB114, DEFB130A, DEFB130B, DEFB133, DEFB4A, DKK1
4. DLL1, DPP4, EBI3, EDA, EDN1, EDN2, EDN3, EFEMP1, EFNA5, EGF, ENDOU, ENHO, EPGN, EPO, EREG, ERFE, F2, F2RL2, FAM3B, FAM3C, FAM3D, FASLG, FBN1, FBN2, FBN3, FGF1, FGF10, FGF12, FGF16, FGF17, FGF18, FGF19, FGF2, FGF20, FGF21, FGF22, FGF23, FGF3, FGF4, FGF5, FGF6, FGF7, FGF8, FGF9, FLRT2, FLRT3, FLT3LG, FN1, FNDC5, FSHB
5. GAL, GALP, GAS6, GAST, GCG, GDF1, GDF10, GDF11, GDF15, GDF2, GDF3, GDF5, GDF6, GDF7, GDF9, GDNF, GFER, GFRAL, GH1, GH2, GHRH, GHRL, GIP, GKN1, GMFG, GNRH1, GNRH2, GPHA2, GPHB5, GPI, GPR15LG, GREM1, GREM2, GRN, GRP, GUCA2A, HAMP, HBEGF, HCRT, HDGF, HDGFL3, HGF, HLA-C, HLA-E, HMGB1, HMGB2, HSP90AB1, HSPA1A, HSPA8, IAPP
6. ICOSLG, IFNA10, IFNA13, IFNA14, IFNA16, IFNA17, IFNA2, IFNA21, IFNA4, IFNA5, IFNA6, IFNA7, IFNA8, IFNB1, IFNE, IFNG, IFNK, IFNL1, IFNL2, IFNL3, IFNL4, IFNW1, IGF1, IGF2, IGFBP2, IGFBP5, IGFBP7, IL10, IL11, IL12A, IL12B, IL13, IL15, IL16, IL17A, IL17B, IL17C, IL17D, IL17F, IL18, IL19, IL1A, IL1B, IL1F10, IL1RN, IL2, IL20, IL21, IL22, IL23A
7. IL24, IL25, IL26, IL27, IL3, IL31, IL32, IL33, IL34, IL36A, IL36B, IL36G, IL36RN, IL37, IL4, IL5, IL6, IL7, IL9, INHA, INHBA, INHBB, INHBC, INHBE, INS, INS-IGF2, INSL3, INSL4, INSL5, INSL6, JAG1, KITLG, KL, KNG1, LACRT, LAMA5, LEFTY1, LEFTY2, LEP, LGALS1, LGALS3, LGALS9, LGI1, LHB, LIF, LRPAP1, LRRC32, LTA, LTB, LTBP1
8. MANF, MDK, METRN, METRNL, MIA, MICA, MIF, MLN, MMRN2, MSMP, MSTN, NAMPT, NBL1, NDP, NECTIN2, NECTIN4, NENF, NGF, NMB, NODAL, NOG, NPFF, NPPA, NPPB, NPPC, NPVF, NPY, NRG1, NRG2, NRG3, NRG4, NRROS, NRTN, NTF3, NTF4, NTS, OGN, OSM, OSTN, OXT, PDGFA, PDGFB, PDGFC, PDGFD, PDYN, PENK, PF4, PF4V1, PGF, PGLYRP1
9. PLAU, PMCH, PMCHL1, PNOC, POMC, PPBP, PPY, PRL, PRLH, PROK1, PSPN, PTH, PTHLH, PTN, PVR, PYY, PYY3, Q6UY13, QRFP, REG1A, REG3A, RELN, RETN, RETNLB, RLN1, RLN2, RLN3, S100A4, SCG2, SCGB3A1, SCT, SECTM1, SEMA3A, SEMA3B, SEMA3C, SEMA3D, SEMA3E, SEMA3F, SEMA3G, SEMA4C, SEMA4D, SEMA5A, SEMA7A, SFRP2, SHH, SLURP1, SPP1, SPX, SST, STC1
10. STC2, TAFA1, TAFA2, TAFA3, TAFA4, TAFA5, TFF1, TG, TGFA, TGFB1, TGFB2, TGFB3, THBS4, THNSL2, THPO, TIMP1, TNF, TNFRSF11B, TNFRSF14, TNFSF10, TNFSF11, TNFSF12, TNFSF13, TNFSF13B, TNFSF14, TNFSF15, TNFSF18, TNFSF4, TNFSF8, TNFSF9, TRH, TSHB, TSLP, TTR, UCN, UCN2, UCN3, ULBP1, ULBP2, UTS2, UTS2B, VEGFA, VEGFB, VEGFC, VEGFD, VGF, VIP, VSTM1, WNT1, WNT10A
11. WNT10B, WNT11, WNT16, WNT2, WNT2B, WNT3, WNT3A, WNT4, WNT5A, WNT5B, WNT6, WNT7A, WNT7B, WNT8A, WNT8B, WNT9A, WNT9B, XCL1, XCL2, ZP3